Organism: Saccharomyces cerevisiae S288C
Source: YHTP2008, clusters from affinity purification and mass spectrometry

Subunits:
- KEX2
- SIL1

Complex: High-throughput cluster 380